Effect of X-rays on transcript expression of rat brain microvascular endothelial cells: role of calcium signaling in X-ray-induced endothelium damage
Effect of X-rays on transcript expression of rat brain microvascular endothelial cells: role of calcium signaling in X-ray-induced endothelium damage. Qibing Wu, et al. Biosci Rep. 2020 Apr 30;40(4):BSR20193760. PMC7189493, F7

Red color represents a gene that is both up-regulated and involved in Ca2+signaling pathway.

Text mining of the figure suggests these Homo sapiens genes: MCU, PLN, CAV3, BCR, CD33
